Ortholog: caspase recruitment domain-containing protein 16/17/18
KEGG ortholog K12806
Symbol: CARD16_17_18

## Pathways
  NOD-like receptor signaling pathway (map04621)

## Genes in model organisms
  Homo sapiens (human): CARD16, CARD18

## Cross-references
  GO: 0004869

## References
  Humke EW et al. ICEBERG: a novel inhibitor of interleukin-1beta generation. Cell 103:99-111 (2000) doi:10.1016/S0092-8674(00)00108-2
  Druilhe A et al. Regulation of IL-1beta generation by Pseudo-ICE and ICEBERG, two dominant negative caspase recruitment domain proteins. Cell Death Differ 8:649-57 (2001) doi:10.1038/sj.cdd.4400881
  Lamkanfi M et al. INCA, a novel human caspase recruitment domain protein that inhibits interleukin-1beta generation. J Biol Chem 279:51729-38 (2004) doi:10.1074/jbc.M407891200
